Transport systems of one family in the Transporter Classification Database ().

Protein: QIQ61738.1

Protein: WPJ72202.1

Proteins: YP_009220876.1; YP_009220877.1

Protein: PCR16210.1

This is Family 1.M.28 (TC 1.M.28).